Reaction: 3-oxo-docosanoyl-CoA (MNXM1091874) + CO2 (MNXM13) + CoA (MNXM727276) = eicosanoyl-CoA (MNXM1103962) + malonyl-CoA (MNXM1106093)
Not balanced or not checked.
Compounds:
- 3-oxo-docosanoyl-CoA (MNXM1091874; biggM:3odocoscoa)
- CO2 (MNXM13; chebi:16526), CO2, charge 0, SMILES O=C=O
- CoA (MNXM727276; chebi:57287), C21H32N7O16P3S, charge -4, SMILES CC(C)(COP(=O)([O-])OP(=O)([O-])OC[C@H]1O[C@@H](N2C=NC3=C2N=CN=C3N)[C@H](O)[C@@H]1OP(=O)([O-])[O-])[C@@H](O)C(=O)NCCC(=O)NCCS
- eicosanoyl-CoA (MNXM1103962; chebi:57380), C41H70N7O17P3S, charge -4, SMILES CCCCCCCCCCCCCCCCCCCC(=O)SCCNC(=O)CCNC(=O)[C@H](O)C(C)(C)COP(=O)([O-])OP(=O)([O-])OC[C@H]1O[C@@H](N2C=NC3=C2N=CN=C3N)[C@H](O)[C@@H]1OP(=O)([O-])[O-]
- malonyl-CoA (MNXM1106093; chebi:57384), C24H33N7O19P3S, charge -5, SMILES CC(C)(COP(=O)([O-])OP(=O)([O-])OC[C@H]1O[C@@H](N2C=NC3=C2N=CN=C3N)[C@H](O)[C@@H]1OP(=O)([O-])[O-])[C@@H](O)C(=O)NCCC(=O)NCCSC(=O)CC(=O)[O-]

The same reaction in each source database:
- BiGG: CO2 CO2 + Coenzyme A + 3-oxo-docosanoyl-CoA = H+ + Malonyl CoA C24H33N7O19P3S + Arachidyl coenzyme A

Names: Very-long-chain 3-oxoacyl-CoA synthase (22:0 forming)

Source identifiers: BiGG 3OAS220_c
MetaNetX MNXR153986
